Blood group substance H (I)
KEGG glycan G00285
Also called: Blood group H type 1; (Gal)1 (GlcNAc)1 (LFuc)1

Properties
Mass: 529.5
Composition: (Gal)1 (GlcNAc)1 (LFuc)1

Classification
Blood groups and carbohydrate antigens [br08110.html] > ABO blood group
Glycan epitopes [br08111.html]

Cross-references
CCSD
:
346
2369
2370
2431
3542
4540
6060
7760
7908
8553
8908
9221
9270
9653
9887
10085
10757
11169
14310
14784
14877
17268
17715
18738
19147
19156
22768
23582
23709
24400
24432
25455
26429
26476
26719
28535
28584
30014
31617
32799
33143
34026
34941
34993
35834
35977
36053
36815
36941
37009
37487
38704
39856
42865
45124
45864
49117
49531
49585
50119
50530
GlyTouCan:
G88393MK
JCGGDB:
JCGG-STR007044
